Serum gonadotrophin (JAN)
KEGG drug D05258
Also called: Gonadotrophin, serum (JAN/INN); Anteron (TN)

Efficacy
* Luteinizing hormone/choriogonadotropin receptor agonist, Follicle stimulating hormone receptor agonist

Targets
* LHCGR
* FSHR

Pathways of the targets
* Neuroactive ligand-receptor interaction (hsa04080)
* Ovarian steroidogenesis (hsa04913)

Classification
* Anatomical Therapeutic Chemical (ATC) classification > G GENITO URINARY SYSTEM AND SEX HORMONES > G03 SEX HORMONES AND MODULATORS OF THE GENITAL SYSTEM > G03G GONADOTROPINS AND OTHER OVULATION STIMULANTS > G03GA Gonadotropins > G03GA03 Serum gonadotrophin
* Target-based classification of drugs > G Protein-coupled receptors > Rhodopsin family > Follicle stimulating hormone > FSHR
* Target-based classification of drugs > G Protein-coupled receptors > Rhodopsin family > Lutropin-choriogonadotropic hormone > LHCGR
* Animal drugs in Japan > 94  Agents for breeding > 941  Hormone preparations (except posterior-pituitary hormone and preparations) > 9412  Equine gonadotrophic hormone and preparations

Comment
* ATC code: G03GA03

Cross-references
* CAS: 9002-70-4
* PubChem: 47206970
